Curated chemical-gene interactions, Comparative Toxicogenomics Database
Organism: Mus musculus

The compound results in increased phosphorylation of protein:
- Ppp1r1b (PMID 12077213)

Interactions in context:
- PDE1B protein affects the reaction [the compound results in increased phosphorylation of PPP1R1B protein] (PMID 12077213)

Compound: SK&F 81297 (MeSH C067113)
